SynGO synapse annotation of Pak1
Organism: Mus musculus
Type: Gene Ontology causal activity model
Rationale: Biochemical fractionation of mouse forebrain followed by Western blot analysis reveals the presence of phosphorylated PAK1 in the PSD fraction. 29/8/2017 Pim - Authors state: "p-PAK predominantly localizes in the cell soma, dendrites, and dendritic spines while it is largely excluded from the axons and boutons of mature cortical neurons" based on IF data.. Experimental description: C57BL6 genetic background. Literal; "Mouse forebrains were homogenized in RIPA buffer..."
Gene products: Pak1

Annotated activities:
1. activity of Pak1 [cell fractionation, cell-based assay, immunodetection assay, qualitative western immunoblotting, wide-field fluorescence microscopy: PMID 15182717]
   occurs in: postsynaptic density (part of glutamatergic synapse (part of forebrain)) [PMID 15182717]